Gene cluster studied by experiment.
Organism: Alteromonas macleodii
Genome: CABDWQ010000001.1, 1088947-1111260
Loci: ALT831_00941-ALT831_00954
Evidence: RT-qPCR, RNA-Seq
PMID: 25847866+30116038

Genes in order:

ALT831_00941, 1-2955 (+): TonB-dependent receptor
ALT831_00942, 2965-3213 (+): hypothetical protein
ALT831_00943, 3346-4224 (+): 3-hydroxyisobutyrate dehydrogenase
ALT831_00944, 4277-6565 (+): CAZyme, PL6 + PL6_1
ALT831_00945, 6572-8776 (+): CAZyme, PL17_2 + PL17
ALT831_00946, 8795-9139 (+): signal transduction protein, AraC_binding
ALT831_00947, 9142-10437 (+): transporter, TC 2.A.1.14.25
ALT831_00948, 10505-11440 (+): signal transduction protein, PfkB
ALT831_00949, 11566-12183 (+): 2-dehydro-3-deoxyphosphogluconate aldolase / (4S)-4-hydroxy-2-oxoglutarate aldolase
ALT831_00950, 12546-13286 (+): transcription factor, GntR,DBD-SUPERFAMILY + 0039384
ALT831_00951, 13413-14846 (-): CAZyme, CBM32 + PL7_5
ALT831_00952, 14920-18024 (-): transporter, TC 1.B.14.12.1
ALT831_00953, 18501-21020 (+): CAZyme, PL6_3
ALT831_00954, 21223-22314 (-): CAZyme, PL7_5

This is alginate degradation locus of Alteromonas macleodii (PUL0400).